Causal activity model. Organism: Danio rerio.

1. activity of oxtra [mutant phenotype: PMID 35279678]
   is causally upstream of or within social behavior [mutant phenotype: PMID 35279678]
2. activity of oxtrb [mutant phenotype: PMID 35279678]
   is causally upstream of or within social behavior [mutant phenotype: PMID 35279678]

Gene products: oxtra, oxtrb

Model: Social behavior enabled by oxtra and oxtrb Drer